Noncanonical PD-1/PD-L1 Axis in Relation to the Efficacy of Anti-PD Therapy
Noncanonical PD-1/PD-L1 Axis in Relation to the Efficacy of Anti-PD Therapy. Yiru Long, et al. Front Immunol. 2022;13:910704. PMC9157498, F2

Impact of tumor and myeloid cell-intrinsic PD-1 on tumor progression. (A) The effect of tumor cell-intrinsic PD-1 on melanoma, liver cancer, and other malignancies. PD-L1 expressed by tumor cells or other cells acts on PD-1+ tumor cells to mediate PD-1 signaling in tumor cells via ITIM and ITSM. The Hippo pathway and phosphorylation of mTOR downstream effector molecules eIF4E and S6 can enhance tumor-promoting gene transcription and protein expression. Anti-PD antibodies can block the PD-1/PD L1-mediated tumor promotion independent of adaptive immunity. (B) The role of tumor cell-intrinsic PD-1 in lung cancer. PD-L1 expressed by tumor cells or other cells acts on PD-1+ tumor cells to suppress tumor growth by dampening AKT and ERK signaling. Acetylation of p53 promotes gene transcription of PD-1. Anti-PD antibodies block PD-1/PD-L1-mediated tumor suppression, leading to hyperprogression in immunocompromised patients. (C) Effects of myeloid PD-1 on cell development, differentiation and function. (1) PD-1 expression promotes common myeloid progenitors (CMP) differentiation into granulocyte/macrophage progenitors (GMP), leading to increased MDSCs in granulocyte lineages and suppressing the activity of anti-tumor CD8+ T-cells. (2) PD-1 suppresses M1 polarization by reducing STAT1 and NF-κB phosphorylation and promoted M2 polarization by increasing STAT6 phosphorylation. (3) PD-1 suppresses DC maturation, survival and co-stimulatory molecules expression, consequently downregulating antigen-specific T-cell activity.

Candidate Homo sapiens genes, from OCR of the figure and alias matching: EIF4E, STAT1, STAT6, CD40, CD80, CD86
Candidate Mus musculus genes, from OCR of the figure and alias matching: Eif4e, Stat1, Stat6, Cd40, Cd80, Cd86
